Ctnnb1: innate immunity interactions
Curated in InnateDB. Organism: Mus musculus.

- APC interacts with Ctnnb1 (physical association). anti tag coimmunoprecipitation, PMID 10085258
- APC physically interacts with Ctnnb1 (physical interaction). isothermal titration calorimetry, PMID 16293619; x-ray crystallography, PMID 15327768; x-ray crystallography, PMID 11707392; gst pull down, PMID 11707392
- Acp1 physically interacts with Ctnnb1 (physical interaction). coimmunoprecipitation, fibroblast, PMID 12438242
- Apc physically interacts with Ctnnb1 (physical interaction). coimmunoprecipitation, keratinocyte, PMID 10477752; pull down, PMID 15327768; two hybrid, PMID 12874278; two hybrid, PMID 20211142; unspecified method, PMID 15327768; coimmunoprecipitation, PMID 15525529
- BTRC physically interacts with Ctnnb1 (physical interaction). anti tag coimmunoprecipitation, neuroblast, brain, PMID 10074433; pull down, PMID 12417018
- Cdh1 interacts with Ctnnb1 (physical association). pull down, epithelial cell, mammary epithelial cell line, PMID 10085258; affinity chromatography technology, PMID 15057752; affinity chromatography technology, PMID 12695331; affinity chromatography technology, PMID 16368433; affinity chromatography technology, PMID 11953314; anti bait coimmunoprecipitation, PMID 21730140
- Cdh2 physically interacts with Ctnnb1 (physical interaction). coimmunoprecipitation, heart, PMID 17922036; affinity chromatography technology, PMID 15861137; coimmunoprecipitation, PMID 15692570
- Cdk6 physically interacts with Ctnnb1 (physical interaction). coimmunoprecipitation, epithelial cell, mammary gland, PMID 17208333
- Complex of 3 interactors (physical association). anti bait coimmunoprecipitation, neocortex, PMID 27595133
- Complex of 3 interactors (physical association). gst pull down, PMID 16014379
- Complex of 3 interactors (physical interaction). gst pull down, PMID 16325582; coimmunoprecipitation, fibroblast, connective tissue, PMID 10473551
- Complex of 3 interactors (physical interaction; CDH1 dna). coimmunoprecipitation, fibroblast, connective tissue, PMID 16126725
- Ctnnb1 interacts with Cdh2 (physical association). affinity chromatography technology, PMID 15834408; affinity chromatography technology, PMID 12695331; anti bait coimmunoprecipitation, neocortex, PMID 27595133
- Ctnnb1 interacts with Cdh5 (physical association). anti bait coimmunoprecipitation, PMID 18337748; coimmunoprecipitation, lung, PMID 24487320
- Ctnnb1 interacts with Dlk1 (physical association; Dlk1 dna). chromatin immunoprecipitation assay, fibroblast, embryonic fibroblast cell line, PMID 25681392
- Ctnnb1 interacts with Jag1 (physical association; Jag1 dna). chromatin immunoprecipitation assay, peritoneal macrophage, peritoneum, PMID 21862586
- Ctnnb1 interacts with Lef1 (physical association). anti tag coimmunoprecipitation, PMID 10085258; pull down, epithelial cell, mammary epithelial cell line, PMID 10085258; affinity chromatography technology, PMID 17445771; affinity chromatography technology, PMID 18202148
- Ctnnb1 interacts with Pecam1 (physical association). anti bait coimmunoprecipitation, hemangioendothelioma cell, PMID 10801826
- Ctnnb1 physically associates with Ctnnb1 (physical association). pull down, PMID 11279024
- Ctnnb1 physically interacts with Ccnd1 (physical interaction; Ccnd1 dna). chromatin immunoprecipitation assays, fibroblast, embryonic fibroblast cell line, PMID 15967802
- Ctnnb1 physically interacts with Cdh1 (physical interaction). isothermal titration calorimetry, PMID 16293619; surface plasmon resonance, PMID 16293619; x-ray crystallography, PMID 11348595; coimmunoprecipitation, keratinocyte, PMID 10477752; x-ray crystallography, PMID 9298899; two hybrid, PMID 12874278; coimmunoprecipitation, PMID 15897873
- Ctnnb1 physically interacts with Ctnna1 (physical interaction). x-ray crystallography, PMID 10882138; affinity chromatography technology, PMID 10473551; two hybrid, PMID 17113272
- Ctnnb1 physically interacts with Lef1 (physical interaction). isothermal titration calorimetry, PMID 16293619; coimmunoprecipitation, epithelial cell, teratocarcinoma cell line, PMID 17090604; affinity chromatography technology, PMID 15768032; coimmunoprecipitation, PMID 15729346
- Ctnnb1 physically interacts with Pecam1 (physical interaction). gst pull down, epithelial cell, hemangioendothelioma cell, PMID 15766557
- Ctnnb1 physically interacts with Thra (physical interaction). electrophoretic mobility supershift assay, PMID 16581794; chromatin immunoprecipitation assays, intestine, PMID 16581794
- Ctnnb1 physically interacts with Xirp1 (physical interaction). gst pull down, PMID 17922036; coimmunoprecipitation, heart, PMID 17922036; two hybrid, PMID 17922036
- EP300 physically interacts with Ctnnb1 (physical interaction). gst pull down, PMID 10775268; anti tag coimmunoprecipitation, kidney cell line, PMID 10775268
- Elavl1 interacts with Ctnnb1 (physical association). coimmunoprecipitation, pituitary gland cell line, PMID 17177604
- Ep300 physically interacts with Ctnnb1 (physical interaction). coimmunoprecipitation, fibroblast, colonic adenocarcinoma cell line, PMID 11050151
- Fhl2 physically interacts with Ctnnb1 (physical interaction). two hybrid, PMID 12370240; gst pull down, PMID 12370240; coimmunoprecipitation, skeletal muscle myoblast, myoblast cell line, PMID 12370240
- HINT1 physically interacts with Ctnnb1 (physical interaction). anti tag coimmunoprecipitation, kidney cell line, PMID 16014379
- IQGAP1 physically interacts with Ctnnb1 (physical interaction). gst pull down, PMID 10473551
- Ifnb1 interacts with Ctnnb1 (physical association; Ifnb1 dna). chromatin immunoprecipitation assay, macrophage, ascites, PMID 20453844
- Irs1 physically interacts with Ctnnb1 (physical interaction). coimmunoprecipitation, fibroblast, embryonic fibroblast cell line, PMID 15967802
- KANK1 physically interacts with Ctnnb1 (physical interaction). anti tag coimmunoprecipitation, kidney cell line, PMID 16968744
- Khsrp interacts with Ctnnb1 (physical association). coimmunoprecipitation, pituitary gland cell line, PMID 17177604
- Klf4 physically interacts with Ctnnb1 (physical interaction). coimmunoprecipitation, intestine, PMID 16507986
- LRRC7 physically interacts with Ctnnb1 (physical interaction). two hybrid, PMID 17581699
- Lhb physically interacts with Ctnnb1 (physical interaction; Lhb dna). chromatin immunoprecipitation assays, gonadotrophic cell, PMID 17244763
- Lrrfip1 interacts with Ctnnb1 (physical association). coimmunoprecipitation, macrophage, ascites, PMID 20453844
- Mdfi physically interacts with Ctnnb1 (physical interaction). anti tag coimmunoprecipitation, kidney cell line, PMID 17090604
- Met interacts with Ctnnb1 (physical association). anti bait coimmunoprecipitation, neocortex, PMID 27595133
- Mitf physically interacts with Ctnnb1 (physical interaction). two hybrid, PMID 17000761; gst pull down, PMID 17000761; anti tag coimmunoprecipitation, kidney cell line, PMID 17000761
- Nr5a1 interacts with Ctnnb1 (physical association). anti bait coimmunoprecipitation, adrenocortical carcinoma cell, PMID 12861022
- Nr5a1 physically interacts with Ctnnb1 (physical interaction). coimmunoprecipitation, gonadotrophic cell, PMID 17244763
- Phosphorylation of Ctnnb1 by NEK2 (phosphorylation; NEK2 as enzyme, Ctnnb1 as enzyme target). in-gel kinase assay, kidney cell line, PMID 18086858
- Phosphorylation of Ctnnb1 by Csnk1e (phosphorylation; Csnk1e as enzyme, Ctnnb1 as enzyme target). in-gel kinase assay, PMID 12417018
- Phosphorylation of Ctnnb1 by SRC (phosphorylation; SRC as enzyme, Ctnnb1 as enzyme target). protein kinase assay, PMID 11279024; pull down, PMID 12640114
- Pik3ca physically interacts with Ctnnb1 (physical interaction). coimmunoprecipitation, keratinocyte, PMID 10477752
- Pik3r1 physically interacts with Ctnnb1 (physical interaction). coimmunoprecipitation, keratinocyte cell line, PMID 15817165
- Rapsn physically interacts with Ctnnb1 (physical interaction). gst pull down, PMID 17428970
- Sf1 interacts with Ctnnb1 (physical association). chromatin immunoprecipitation assay, gonadotrophic cell, PMID 17244763
- TBP physically interacts with Ctnnb1 (physical interaction). gst pull down, epithelial cell, cervical cancer cell line, PMID 10364252; gst pull down, epithelial cell, colorectal adenocarcinoma cell line, PMID 11279024
- TCF4 physically interacts with Ctnnb1 (physical interaction). coimmunoprecipitation, PMID 12417018; pull down, PMID 12417018
- TRAF4 physically interacts with Ctnnb1 (physical interaction). two hybrid, PMID 16969126
- Tjp1 physically interacts with Ctnnb1 (physical interaction). anti tag coimmunoprecipitation, fibroblast, connective tissue, PMID 9214391